A drug group

[Class]
- Antineoplastic
- DG02018  Antimetabolite
- DG01978  Folic acid analog

This drug group is Dihydrofolate reductase inhibitor.
KEGG drug group DG01930

[Members]
- Methotrexate
- D00142  Methotrexate (JP19/USP/INN)  <JP/US>
- D02115  Methotrexate sodium  <US>
- D05589  Pralatrexate (JAN/USAN/INN)  <JP/US>
- Trimetrexate
- D06238  Trimetrexate (USAN/INN)
- D06239  Trimetrexate glucuronate (USAN)
- D03942  Edatrexate (USAN/INN)
- D02527  Aminopterin sodium (INN)
